N(7)-methylguanine-tRNA biosynthesis in Rhodococcus jostii (strain RHA1)

Class: tRNA modification

Member: tRNA (guanine-N(7)-)-methyltransferase, gene trmB (RHA1_ro05176), UniProt Q0S679, EC 2.1.1.33
  guanosine(46) in tRNA + S-adenosyl-L-methionine = N(7)-methylguanosine(46) in tRNA + S-adenosyl-L-homocysteine [RHEA:42708]
  Function: Catalyzes the formation of N(7)-methylguanine at position 46 (m7G46) in tRNA.
  Evidence for the pathway: by sequence model
